# two-component flavin-dependent monooxygenase
KEGG ortholog K14630
Symbol: actVA5
EC: 1.14.14.-

## Reactions catalysed
  Dihydrokalafungin dihydroquinone form + Reduced FMN + Oxygen <=> DHKred-OH + FMN + H2O (R09313)
  6-Deoxydihydrokalafungin + Reduced FMN + Oxygen <=> Dihydrokalafungin + FMN + H2O (R09314)

## Pathways
  Biosynthesis of type II polyketide products (map01057)
  Metabolic pathways (map01100)
  Biosynthesis of secondary metabolites (map01110)

## Modules
  Dihydrokalafungin biosynthesis, octaketide => dihydrokalafungin (M00779)

## Functional classification
  KEGG Orthology (KO) > Brite Hierarchies > Protein families: metabolism > Polyketide biosynthesis proteins
  Polyketide biosynthesis proteins > Polyketide tailoring proteins > Oxygenase

## References
  Valton J et al. A two-component flavin-dependent monooxygenase involved in actinorhodin biosynthesis in Streptomyces coelicolor. J Biol Chem 279:44362-9 (2004) doi:10.1074/jbc.M407722200
  Valton J et al. An aromatic hydroxylation reaction catalyzed by a two-component FMN-dependent Monooxygenase. The ActVA-ActVB system from Streptomyces coelicolor. J Biol Chem 281:27-35 (2006) doi:10.1074/jbc.M506146200
  Ellis HR. The FMN-dependent two-component monooxygenase systems. Arch Biochem Biophys 497:1-12 (2010) doi:10.1016/j.abb.2010.02.007
